N-acetylneuraminate degradation in Lactobacillus johnsonii (strain CNCM I-12250 / La1 / NCC 533)

Class: Amino-sugar metabolism

Sub-pathway: D-fructose 6-phosphate from N-acetylneuraminate
Step 3 of 5: N-acetylmannosamine-6-phosphate 2-epimerase, gene nanE (LJ_0611), UniProt Q74HT0, EC 5.1.3.9
  an N-acyl-D-mannosamine 6-phosphate => an N-acyl-D-glucosamine 6-phosphate [RHEA:23932]
  aldehydo-N-acetyl-D-mannosamine 6-phosphate => N-acetyl-D-glucosamine 6-phosphate [RHEA:25257]
  Evidence for the pathway: by sequence model
Step 5 of 5: Glucosamine-6-phosphate deaminase, gene nagB (LJ_1823), UniProt Q74HC4, EC 3.5.99.6
  alpha-D-glucosamine 6-phosphate + H2O = beta-D-fructose 6-phosphate + NH4(+) [RHEA:12172]
  Evidence for the pathway: by sequence model
